DOK4 (docking protein 4)
Signalling relations curated in SPIKE. Organism: Homo sapiens.

Interacts with: ERBB2 [PMID 16273093]; EGFR [PMID 16273093]